N-hydroxy-L-valine,[reduced NADPH---hemoprotein reductase]:oxygen oxidoreductase (N-hydroxylating)
KEGG reaction R10032

Equation:
N-Hydroxy-L-valine + Oxygen + [Reduced NADPH---hemoprotein reductase] <=> N,N-Dihydroxy-L-valine + [Oxidized NADPH---hemoprotein reductase] + H2O

Compounds:
H2O (C00001, H2O)
Oxygen (C00007, O2)
[Reduced NADPH---hemoprotein reductase] (C03024)
[Oxidized NADPH---hemoprotein reductase] (C03161)
N-Hydroxy-L-valine (C20313, C5H11NO3)
N,N-Dihydroxy-L-valine (C20314, C5H11NO4)

Substrate-product pairs:
NADPH / NADP+ (RC00001)
N-Hydroxy-L-valine / N,N-Dihydroxy-L-valine (RC01918)

Pathways:
Cyanoamino acid metabolism (map00460)
Metabolic pathways (map01100)
Biosynthesis of secondary metabolites (map01110)

Enzymes:
valine N-monooxygenase (EC 1.14.14.38)
isoleucine N-monooxygenase (EC 1.14.14.39)

Orthologs:
valine N-monooxygenase (CYP79D1_2, K13401)
isoleucine N-monooxygenase (CYP79D3_4, K14984)

Comment:
the second step of three-step reaction (see R08663, R10031+R10032+R10033)

Cross-references:
RHEA: 30498
